Type: protein
Organism: Homo sapiens

Targets:
[this protein] is a component of Nucleolar ribonuclease P complex (complex). PMID 30454648
[this protein] is a component of Ribonuclease MRP complex (complex). PMID 40413743

Regulator: RPP14
Identifier: O95059
Protein name: Ribonuclease P protein subunit p14